Type: protein
Organism: Homo sapiens

Targets:
- [this protein] down-regulates the activity of KDM1A by binding. PMID 16140033
- [this protein] is a component of BHC complex (complex). PMID 15325272

Regulator: PHF21A
Identifier: Q96BD5
Protein name: PHD finger protein 21A